ThMYC4E, candidate Blue aleurone 1 gene controlling the associated trait in Triticum aestivum
ThMYC4E, candidate Blue aleurone 1 gene controlling the associated trait in Triticum aestivum. Na Li, et al. PLoS One. 2017;12(7):e0181116. PMC5509306, F1

Arrows show the metabolic stream, and the abbreviations represent the genes catalyzing the progress. The first number in the parentheses represent the number of assembled unigenes, the second number represents the number of up-regulated unigenes in blue aleurone compared with white aleurone, and the third number represents the unigenes with homologous genes residing on Chromosome 4 of Triticum aestivum.
